Pathway: purine nucleotide biosynthesis
Organism: Yersinia pestis bv. Antiqua (strain Nepal516)

Class: Purine metabolism

Regulator: HTH-type transcriptional repressor PurR, gene purR (YPN_1841), UniProt Q1CIL0
  Function: Is the main repressor of the genes involved in the de novo synthesis of purine nucleotides, regulating purB, purC, purEK, purF, purHD, purL, purMN and guaBA expression. PurR is allosterically activated to bind its cognate DNA by binding the purine corepressors, hypoxanthine or guanine, thereby effecting transcription repression.
